Dlx1: innate immunity interactions
Curated in InnateDB. Organism: Mus musculus.

Tbx21 interacts with Dlx1 (physical association). two hybrid, epithelial cell, ovary cell line, PMID 20211142